Altered gene expression, NRF2 dependent antioxidant pathway
Key event 1917, AOP-Wiki

Level of organisation: Molecular
Upstream events: Increase, Mitochondrial dysfunction
Downstream events: Increase, Endoplasmic reticulum stress; Increase, Oxidative Stress

Part of:
- Aryl hydrocarbon receptor activation leading to lung cancer through sustained NRF2 toxicity pathway (AOP 420, as key event)
- PPARG activation leading to intrahepatic cholestasis (AOP 421, as key event)
- Kidney failure induced by inhibition of mitochondrial electron transfer chain through apoptosis, inflammation and oxidative stress pathways (AOP 447, as key event)